Pathway figure: Key roles of menin in mTOR signaling
Paper: Reduced menin expression impairs rapamycin effects as evidenced by an increase in mTORC2 signaling and cell migration. Masoud Razmara, et al. Cell Commun Signal. 2018;16:64. PMC6167842, F2

Caption: Schematic figure depicting the key roles of menin in mTOR signaling. Initially, PDGF-BB or serum mediated activation of Akt involves PI3K-mTORC2 pathway with menin as negative regulator. Activation of S6 and eIF4B occurs in a PI3K/MAPK dependent manner, but independent of mTORC2-Akt signaling, or menin protein expression. There is a direct negative regulatory interplay between menin protein expression and the rapamycin-mediated activation of mTORC2-Akt
